Target: EPH receptor A5
Class: catalytic receptor
Family: Type XIII RTKs: Ephrin receptor family
Genes: human EPHA5; mouse Epha5; rat Epha5

Ligands:
RIPK3 inhibitor 18 (inhibitor, inhibition; pIC50 7.8; human)
compound 20 [PMID: 23489211] (inhibitor, inhibition; pIC50 5.6; rat; PMID 23489211)
compound 66 [PMID: 19788238] (inhibitor, inhibition; pIC50 8.5; human; PMID 19788238)